EC 3.1.1.55: acetylsalicylate deacetylase (BRENDA)
BRENDA pathways: non-pathway related

White, K.N.; Hope, D.B. Partial purification and characterization of a microsomal carboxylesterase specific for salicylate esters from guinea-pig liver (1984), Biochim. Biophys. Acta, 785, 138-147.
Organisms: Cavia porcellus
Natural substrates and products: acetyl salicylate + H2O -> salicylate + acetate (i.e. aspirin)
Substrates and products: acetylsalicylate + H2O -> salicylate + acetate (i.e. aspirin); n-butyryl salicylate + H2O -> 2-hydroxybenzoate + butyrate; n-decanoyl salicylate + H2O -> 2-hydroxybenzoate + n-decanoate; n-hexanoyl salicylate + H2O -> 2-hydroxybenzoate + n-hexanoate; n-octanoyl salicylate + H2O -> 2-hydroxybenzoate + n-octanoate; n-pentanoyl salicylate + H2O -> 2-hydroxybenzoate + n-pentanoate; n-propionyl salicylate + H2O -> 2-hydroxybenzoate + propionate
Inhibitors (-): bis(4-nitrophenyl)hydrogen phosphate (irreversible, complete inhibition); bis-4-nitrophenyl phosphate; substrate inhibition increases with increasing chain length of the fatty acid on the ester
KM: 0.132 mM for n-Decanoyl salicylate (pH 8.0, 37°C); 0.201 mM for n-Octanoyl salicylate (pH 8.0, 37°C); 0.447 mM for Acetyl salicylate (pH 8.0, 37°C); 0.576 mM for n-Propionyl salicylate (pH 8.0, 37°C); 0.679 mM for n-Hexanoyl salicylate (pH 8.0, 37°C); 0.799 mM for n-Butyryl salicylate (pH 8.0, 37°C); 0.983 mM for n-Pentanoyl salicylate (pH 8.0, 37°C)
Specific activity: 11.31 µmol/min/mg (partially purified enzyme, substrate acetyl salicylate)
Localisation: microsome
Source tissue: liver
Subunits: monomer (1 * 57100, SDS-PAGE)
Molecular weight: 54300 Da (gel filtration); 57100 Da (1 * 57100, SDS-PAGE)
pH optimum: 7-8.5
pH range: 5.5-9 (pH 5.5: about 50% of activity maximum, pH 9: about 75% of activity maximum)
Temperature optimum: 37 °C (assay at)
Purification: partial

Kim, D.H.; Yang, Y.S.; Jakoby, W.B. Aspirin hydrolyzing esterases from rat liver cytosol (1990), Biochem. Pharmacol., 40, 481-487.
Organisms: Rattus norvegicus
Protein: 2 isozymes I and II
Natural substrates and products: acetyl salicylate + H2O -> salicylate + acetate (i.e. aspirin); acetyl salicylate + H2O -> salicylate + acetate (active in detoxification)
Substrates and products: 1-naphthyl acetate + H2O -> 1-naphthol + acetate; 2-nitrophenyl acetate + H2O -> 2-nitrophenol + acetate; 2-nitrophenyl butyrate + H2O -> 2-nitrophenol + butyrate; 4-acetoxybenzoate + H2O -> 4-hydroxybenzoate + acetate; 4-nitrophenyl acetate + H2O -> 4-nitrophenol + acetate; 4-nitrophenyl butyrate + H2O -> 4-nitrophenol + butyrate; acetylsalicylate + H2O -> salicylate + acetate (i.e. aspirin); phenyl acetate + H2O -> phenol + acetate
Inhibitors (-): bis-4-nitrophenyl phosphate; paraoxon (complete inhibition at 0.1 mM)
KM: 0.00043 mM for 1-naphthyl acetate (pH 7.8, 25°C, isozyme I); 0.00078 mM for 1-naphthyl acetate (pH 7.8, 25°C, isozyme II); 0.0018 mM for phenyl acetate (pH 7.8, 25°C, isozyme I); 0.0026 mM for phenyl acetate (pH 7.8, 25°C, isozyme II); 0.0042 mM for 4-nitrophenyl acetate (pH 7.8, 25°C, isozyme II); 0.0053 mM for 2-Nitrophenyl acetate (pH 7.8, 25°C, isozyme I); 0.0059 mM for Acetyl salicylate (pH 7.8, 25°C, isozyme II); 0.0083 mM for 4-nitrophenyl acetate (pH 7.8, 25°C, isozyme I); 0.0093 mM for 4-nitrophenyl butyrate (pH 7.8, 25°C, isozyme I); 0.0098 mM for 2-Nitrophenyl acetate (pH 7.8, 25°C, isozyme II); 0.017 mM for 2-Nitrophenyl butyrate (pH 7.8, 25°C, isozyme II); 0.019 mM for 4-nitrophenyl butyrate (pH 7.8, 25°C, isozyme II); 0.022 mM for 2-Nitrophenyl butyrate (pH 7.8, 25°C, isozyme I); 0.098 mM for 4-acetoxybenzoate (pH 7.8, 25°C, isozyme I); 0.11 mM for 4-acetoxybenzoate (pH 7.8, 25°C, isozyme II)
Specific activity: 1.2 µmol/min/mg (purified isozyme I, substrate 4-nitrophenylacetate); 1.4 µmol/min/mg (purified isozyme II, substrate 4-nitrophenylacetate); 2.5 µmol/min/mg (purified isozyme I, substrate acetyl salicylate); 2.55 µmol/min/mg (purified isozyme II, substrate acetyl salicylate)
Localisation: cytosol
Source tissue: liver
Subunits: monomer (1 * 35000, both isozymes, SDS-PAGE)
Molecular weight: 3 other cytoplasmic enzymes active with aspirin are observed differing in their MW of 220000; 35000 Da (isozyme I and II, gel filtration)
pH optimum: 7.8
Temperature optimum: 25 °C (assay at)
Storage: -20°C, pH 6.8, 7% loss of activity per month; 4°C, pH 6.8, 10% loss of activity per month
Purification: isozymes arylesterase I and II, to homogeneity

White, K.N.; Vale, V.L.; Hope, D.B. Identification of common forms of salicylate esterases in guinea-pig tissues similar to the microsomal aspirinases of liver (1994), Biochem. Soc. Trans., 22, 220S.
Organisms: Cavia porcellus
Natural substrates and products: acetyl salicylate + H2O -> salicylate + acetate (i.e. aspirin)
Substrates and products: acetylsalicylate + H2O -> salicylate + acetate (i.e. aspirin)
Inhibitors (-): bis(4-nitrophenyl)hydrogen phosphate (i.e. BNPP, organophosphate carboxylesterase inhibitor, enzymes from intestinal and gastric mucosa are inhibited by 80% at 0.1 mM, while the liver enzyme shows only 25% inhibition)
Localisation: cytosol; microsome
Source tissue: gastric mucosa (cytosol); intestinal mucosa; kidney; liver

Benedito, M.A. Fluorimetric determination of tissue distribution and differences between the activity of aspirin esterases I and II in mice and rats (1997), J. Pharm. Pharmacol., 49, 273-276.
Organisms: Mus musculus, Rattus norvegicus
Protein: 2 isozymes I and II [Mus musculus, Rattus norvegicus]
Natural substrates and products: acetyl salicylate + H2O -> salicylate + acetate (i.e. aspirin) [Mus musculus, Rattus norvegicus]
Substrates and products: acetylsalicylate + H2O -> salicylate + acetate (i.e. aspirin) [Mus musculus, Rattus norvegicus]
KM: 1.33 mM for Acetyl salicylate (pH 7.4, 37°C, isozyme I) [Rattus norvegicus]; 8.85 mM for Acetyl salicylate (pH 5.5, 37°C, isozyme II) [Rattus norvegicus]
Specific activity: 0.025 µmol/min/mg (isozyme I, kidney) [Mus musculus]; 0.035 µmol/min/mg (isozyme II, kidney) [Rattus norvegicus]; 0.036 µmol/min/mg (isozyme I, kidney) [Rattus norvegicus]; 0.0385 µmol/min/mg (isozyme I, liver) [Mus musculus]; 0.041 µmol/min/mg (isozyme II, liver) [Rattus norvegicus]; 0.049 µmol/min/mg (isozyme I, liver) [Rattus norvegicus]; 0.077 µmol/min/mg (isozyme II, liver) [Mus musculus]; 0.08 µmol/min/mg (isozyme II, kidney) [Mus musculus]
Source tissue: adrenal gland (only isozyme II) [Rattus norvegicus]; brain [Rattus norvegicus]; kidney [Mus musculus, Rattus norvegicus]; liver [Mus musculus, Rattus norvegicus]; plasma (only isozyme II) [Rattus norvegicus]; serum [Rattus norvegicus]
pH optimum: 5.5 (isozyme II, assay at) [Mus musculus, Rattus norvegicus]; 7.4 (isozyme I, assay at) [Mus musculus, Rattus norvegicus]
Temperature optimum: 37 °C (assay at) [Mus musculus, Rattus norvegicus]; 37 °C (isozyme I and II) [Mus musculus, Rattus norvegicus]

Benedito, M.A. Gender differences in the activities of aspirin-esterases in rat tissues (1998), Braz. J. Med. Biol. Res., 31, 1113-1118.
Organisms: Rattus norvegicus
Protein: adult male and female Wistar rats
Natural substrates and products: acetyl salicylate + H2O -> salicylate + acetate (i.e. aspirin)
Substrates and products: acetylsalicylate + H2O -> salicylate + acetate (i.e. aspirin)
Specific activity: 0.00085 µmol/min/mg (male, serum, isozyme I); 0.001 µmol/min/mg (male, serum, isozyme II); 0.0012 µmol/min/mg (female, serum, isozyme I); 0.0013 µmol/min/mg (female, serum, isozyme II); 0.026 µmol/min/mg (female, liver, isozyme II); 0.029 µmol/min/mg (female, liver, isozyme I); 0.041 µmol/min/mg (male); 0.041 µmol/min/mg (isozyme II, liver); 0.049 µmol/min/mg (male); 0.049 µmol/min/mg (isozyme I, liver)
Source tissue: adrenal gland; brain; kidney; liver (enzyme activity is higher in males than in females, not due to estrous cycle); activity of isozymes I and II in different tissues of males and females, and of females at different phases of the estrous cycle, overview; serum (enzyme activity is higher in females than in males, not due to estrous cycle)
pH optimum: 5.5 (isozyme II, assay at); 7.4 (isozyme I, assay at)
Temperature optimum: 37 °C (assay at); 37 °C (isozyme I and II)

Singh, S.; Nain, C.K.; Verma, M.; Leelamma, C.O.; Goel, R.C. Aspirin esterases in north-west indians: the influence of age and nutrition (2000), Int. J. Clin. Pharmacol. Ther., 38, 315-319.
Organisms: Homo sapiens
Protein: north-west indians
Natural substrates and products: acetyl salicylate + H2O -> salicylate + acetate (i.e. aspirin)
Substrates and products: acetylsalicylate + H2O -> salicylate + acetate (i.e. aspirin)
Specific activity: 0.039 µmol/min/mg (average activity, north-west indians, serum)
Source tissue: enzyme activity in serum of individuals of different age and nutrition status, the latter as body mass index; serum
pH optimum: 7.4 (assay at)
Temperature optimum: 37 °C (assay at)
Names used: ASPES

Al-Qarawi, A.A.; Ali, B.H. Variations in the normal activity of esterases in plasma and liver of camels (Camelus dromedarius), cattle (Bos indicus), sheep (Ovis aries) and goats (Capra hircus) (2003), J. Vet. Med. A, 50, 201-203.
Organisms: Bos indicus, Camelus dromedarius, Capra hircus, Ovis aries
Protein: male and non-pregnant female cattle [Bos indicus]; male and non-pregnant female camels [Camelus dromedarius]; male and non-pregnant female goats [Capra hircus]; male and non-pregnant female sheep [Ovis aries]
Specific activity: overview: activity of isozymes I and II from liver and plasma in male and female animales [Ovis aries, Capra hircus, Bos indicus]; 0.00073 µmol/min/mg (female, plasma, isozyme I) [Camelus dromedarius]; 0.0009 µmol/min/mg (male, plasma, isozyme I) [Camelus dromedarius]; 0.00099 µmol/min/mg (female, plasma, isozyme II) [Camelus dromedarius]; 0.001 µmol/min/mg (male, serum, isozyme II) [Camelus dromedarius]; 0.038 µmol/min/mg (female, liver, isozyme II) [Camelus dromedarius]; 0.04 µmol/min/mg (female, liver, isozyme I) [Camelus dromedarius]; 0.041 µmol/min/mg (male) [Camelus dromedarius]; 0.041 µmol/min/mg (isozyme II, liver) [Camelus dromedarius]; 0.042 µmol/min/mg (male, liver, isozyme I) [Camelus dromedarius]
Source tissue: liver [Ovis aries, Capra hircus, Camelus dromedarius, Bos indicus]; plasma [Ovis aries, Capra hircus, Camelus dromedarius, Bos indicus]
pH optimum: 5.5 (isozyme II, assay at) [Ovis aries, Capra hircus, Camelus dromedarius, Bos indicus]; 7.4 (isozyme I, assay at) [Ovis aries, Capra hircus, Camelus dromedarius, Bos indicus]
Temperature optimum: 37 °C (assay at) [Ovis aries, Capra hircus, Camelus dromedarius, Bos indicus]

Gresner, P.; Dolnik, M.; Waczulikova, I.; Bryszewska, M.; Sikurova, L.; Watala, C. Increased blood plasma hydrolysis of acetylsalicylic acid in type 2 diabetic patients: a role of plasma esterases (2006), Biochim. Biophys. Acta, 1760, 207-215.
Organisms: Homo sapiens
Protein: diabetes 2 patients and healthy individuals, higher activity in diabetes patients than in control individuals at pH 7.4, no differences at pH 5.5
Natural substrates and products: acetylsalicylate + H2O -> salicylate + acetate
Inhibitors (-): 4-bis-nitrophenyl phosphate; eserine (selective for aspirin esterase II)
Source tissue: blood; blood (higher aspirin esterase activity contributes to the lowered response of diabetic platelets to aspirin-mediated antiplatelet therapy)
Application: medicine (higher aspirin esterase activity contributes to the lowered response of diabetic platelets to aspirin-mediated antiplatelet therapy)
Names used: aspirin esterase; aspirin esterase I (albumin); aspirin esterase II (butyrylcholinesterase)

Adebayo, G.I.; Williams, J.; Healy, S. Aspirin esterase activity - Evidence for skewed distribution in healthy volunteers (2007), Eur. J. Intern. Med., 18, 299-303.
Organisms: Homo sapiens
Natural substrates and products: acetyl salicylate + H2O -> salicylate + acetate (the rate of aspirin hydrolysis is not determined by aspirin esterase alone, other factors are probably involved)
Source tissue: blood

Hubbard, R.E.; OMahony, M.S.; Calver, B.L.; Woodhouse, K.W. Plasma esterases and inflammation in ageing and frailty (2008), Eur. J. Clin. Pharmacol., 64, 895-900.
Organisms: Homo sapiens
Protein: individuals with frailty (cognitive impairment) scores from 0.10 (young/healthy) up to 4.47
Substrates and products: acetylsalicylic acid + H2O -> salicylate + acetate (20 min; product: analysis and quantification of salicylate at 300 nm); no correlation between aspirin esterase activity and frailty phenotype, interleukin-6, tumour necrosis factor-alpha, or C-reactive protein
Specific activity: 125 nmol/min/ml plasma, day hospital patients: intermediate frailty phenotype (frailty score: 2.97), average age: 84.2 years; 64 nmol/min/ml plasma, continuing, long-term care patients: frailty phenotype (frailty score: 4.47), average age: 84.9 years; 82 nmol/min/ml plasma, young/healthy phenotype control (frailty score: 0.10), Caucasian, average age: 23.2 years; 84 nmol/min/ml plasma, independent and age-matched controls (frailty score: 0.83), average age: 82.7 years
Source tissue: blood plasma (venous blood, similar aspirin esterase activity in frailty phenotype as in young/healthy phenotype)
Names used: aspirin esterase; plasma aspirin esterase

Liyasova, M.S.; Schopfer, L.M.; Lockridge, O. Reaction of human albumin with aspirin in vitro: mass spectrometric identification of acetylated lysines 199, 402, 519, and 545 (2010), Biochem. Pharmacol., 79, 784-791.
Organisms: Homo sapiens
Substrates and products: acetyl salicylate + H2O -> salicylate + acetate (fatty acid-free human albumin and human plasma are treated with aspirin for 5 min-24 h. Acetylated residues are identified by LC/MS/MS and MALDI-TOF/TOF mass spectrometry of tryptic peptides. Treatment with 0.3 mM aspirin results in acetylation of Lys-199, Lys-402, Lys-519, and Lys-545. Treatment with 20 mM aspirin results in acetylation of 26 lysines. There is no acetylation of Tyr-411, under any conditions. Acetylated lysine is stable for at least 21 days at pH 7.4, 37°C)
Source tissue: plasma
pH optimum: 7.4 (assay at)
Temperature optimum: 37 °C (assay at)
Names used: aspirin esterase

Kotani, K.; Caccavello, R.; Hermo, R.; Yamada, T.; Taniguchi, N.; Gugliucci, A. Serum cholesterol concentration associated with aspirin esterase activity in older people: preliminary data (2010), Int. J. Med. Sci., 7, 90-93.
Organisms: Homo sapiens
Protein: Japanese subjects
Natural substrates and products: acetylsalicylic acid + H2O -> acetate + salicylate
Function: metabolism (cholesterol metabolism alterations may be associated with aspirin metabolism in older people, overview); physiological function (high aspirin esterase activity, corresponding to faster aspirin hydrolysis, thus aspirin non-responsiveness, may occur in cardiovascular disease-prone states)
Names used: aspirin esterase

Zhou, G.; Marathe, G.K.; Willard, B.; McIntyre, T.M. Intracellular erythrocyte PAF acetylhydrolase 1 inactivates aspirin in blood (2011), J. Biol. Chem., 286, 34820-34829.
Organisms: Homo sapiens
Natural substrates and products: acetylsalicylic acid + H2O -> acetate + salicylate (aspirin is hydrolyzed inside the erythrocytes, not in plasma); the type 1 PAF acetylhydrolase is one of three mammalian family members of the group 7 phospholipase A2 family, a family that is unique in that all members require a short sn-2 ester such as the acetyl ester of PAF
Substrates and products: acetylsalicylic acid + H2O -> acetate + salicylate (activity of recombinant PAFAH1B2, but not its family member plasma PAF acetylhydrolase, hydrolyzes acetylsalicylic acid)
Inhibitors (-): methoxy arachidonyl fluorophosphonate (type 1 PAF acetylhydrolase is irreversibly inhibited); NaF; platelet activating factor (competitive)
Ki: 0.29 mM for platelet activating factor (recombinant catalytic subuit PAFAH1B2, pH 7.2, 37°C); 0.47 mM for platelet activating factor (native enzyme, pH 7.2, 37°C)
KM: Michaelis-Menten kinetics; 1.13 mM for Acetylsalicylic acid (recombinant catalytic subuit PAFAH1B2, pH 7.2, 37°C); 2.17 mM for Acetylsalicylic acid (native enzyme, pH 7.2, 37°C)
Function: physiological function (type I platelet-activating factor acetylhydrolase is a phospholipase A2 with selectivity for acetyl residues of PAF, and acts as aspirin acetylhydrolase. The intracellular erythrocyte PAF acetylhydrolase 1 inactivates aspirin in blood, and is the major aspirin hydrolase of human blood)
Localisation: intracellular
Source tissue: erythrocyte (erythrocyte aspirin hydrolysis varies among individuals)
Subunits: type I PAF acetylhydrolase is a trimer of a noncatalytic 45 kDa protein subunit associated with two catalytic subunits, PAFAH1B3 and PAFAH1B2 as homo- or heterodimers; trimer (1 * 45000, noncatalytic subunit, + 1 * 29000, subunit alpha1 or PAFAH1B3, + 1 * 30000, subunit alpha2 or PAFAH1B2, SDS-PAGE)
Molecular weight: 29000 Da (1 * 45000, noncatalytic subunit, + 1 * 29000, subunit alpha1 or PAFAH1B3, + 1 * 30000, subunit alpha2 or PAFAH1B2, SDS-PAGE); 30000 Da (1 * 45000, noncatalytic subunit, + 1 * 29000, subunit alpha1 or PAFAH1B3, + 1 * 30000, subunit alpha2 or PAFAH1B2, SDS-PAGE); 45000 Da (1 * 45000, noncatalytic subunit, + 1 * 29000, subunit alpha1 or PAFAH1B3, + 1 * 30000, subunit alpha2 or PAFAH1B2, SDS-PAGE); 70000 Da (native enzyme, gel filtration)
pH optimum: 7.2 (assay at)
Temperature optimum: 37 °C (assay at)
Cloning: expression of PAFAH1B2 or PAFAH1B3 subunits in HEK-293T cells
Purification: native enzyme 1400fold from erythrocytes by two different steps of anion exchange chromatography, followed by gel filtration, recombinant PAFAH1B2 or PAFAH1B3 subunits from HEK-293T cells
Names used: aspirin hydrolase

Adebayo, G.I. Aspirin esterase(s) - much known, more to learn (2010), J. Pediatr. Biochem., 1, 3-5.
Organisms: Homo sapiens
Source tissue: blood (neonatal plasma aspirin esterase activity is much lower than that in whole blood); erythrocyte (about 80% of aspirin esterase activity in blood is due to the form of the enzyme on red cells); age and gender only slightly influence the enzyme activity. Activities in adults averages 76%, being greater in males with about 82%, than in females with about 70%; plasma; serum
Names used: aspirin esterase

Gugliucci, A.; Kimura, S.; Menini, T.; Hermo, R.; Numaguchi, M. Serum aspirin esterase activity in cord blood and in adults (2010), J. Pediatr. Biochem., 1, 7-10.
Organisms: Homo sapiens
Natural substrates and products: acetylsalicylic acid + H2O -> acetate + salicylate
Substrates and products: acetylsalicylic acid + H2O -> acetate + salicylate
Function: no correlation of aspirin esterase with paraoxonase 1, HDL/LDL cholesterol, or HDL cholesterol contents in cord blood
Localisation: extracellular
Source tissue: blood cord blood and blood of adults; serum
Names used: aspirin esterase; aspirin-esterase
Specific activity (µmol/min/mg): 60 nmol/ml/min in cord blood and 87 nmol/ml/min in adult blood